indium trichloride
Homo sapiens, Comparative Toxicogenomics Database, MeSH C020758

Effects on cell and tissue processes:
- TF protein promotes the reaction [indium trichloride results in decreased cell growth], in Macrophages, Alveolar (PMID 29484482)
